BZW1 (Homo sapiens): relations recorded in Comparative Toxicogenomics Database
This database curates links between chemicals and genes. Its gene-to-gene pairs are inferred by rule, often only because both genes are linked to the same chemical, so the cited papers may not show a direct effect.

BZW1 is affected by 17beta-estradiol [PMID 22574217]; 2,2',4,4'-Tetrabromodiphenyl ether [PMID 31675489]; 2,3,7,8-tetrachlorodibenzodioxine [PMID 21570461, 22574217]; 2,4,6-tribromophenol [PMID 31675489]; 3,3',5,5'-tetrabromobisphenol A [PMID 31675489]; 4,4'-sulfonyldiphenol [PMID 34186270]; Arsenic Trioxide [PMID 22521957]; Bisphenol B [PMID 34186270]; CGP 52608 [PMID 28238834]; Resveratrol [PMID 26667767]; Rosiglitazone [PMID 20847119]; acetylsalicylic acid [PMID 15928584]; acrolein [PMID 32699268]; alpha-pinene [PMID 32699268]; bisphenol A [PMID 29275510, 31675489, 34186270, 37567409]; cadmium atom [PMID 35301059]; clozapine [PMID 34122009]; copper(II) sulfate [PMID 19549813]; decabromodiphenyl ether [PMID 31675489]; deguelin [PMID 33512557]; diazinon [PMID 22964155]; dicrotophos [PMID 28302478]; doxorubicin [PMID 29803840]; fenpyroximate [PMID 33512557]; ivermectin [PMID 32959892].
BZW1 is affected by lipopolysaccharide [PMID 26667767]; ozone [PMID 32699268]; picoxystrobin [PMID 33512557]; pioglitazone [PMID 20847119]; ribonucleotide; rotenone [PMID 33512557]; sodium arsenite [PMID 28589171, 30528433]; tebufenpyrad [PMID 33512557]; tert-butyl hydroperoxide [PMID 20847119]; testosterone [PMID 33359661]; tetrahydropalmatine [PMID 20109541]; troglitazone [PMID 20847119]; valproic acid [PMID 23179753, 29154799]; volatile organic compound [PMID 32699268].
BZW1 is in a complex with RORA.